GMPR2 (HGNC:4377)
Organism: Homo sapiens
Type: Gene Ontology causal activity model

Activities:
1. GMP reductase activity, enabled by GMPR2 [direct assay: PMID 12669231]

Gene products: GMPR2